One subsystem of iCstr1054FB23 (BioModels MODEL2304270001), a genome-scale metabolic model of Corynebacterium striatum: 3 reactions and 1 gene.

1. Isoleucine transaminase, EC 2.6.1.42
   2-Oxoglutarate + L-Isoleucine <-> (S)-3-Methyl-2-oxopentanoate + L-Glutamate  (default)
   Genes: I6I11_04855

2. Leucine transaminase, EC 2.6.1.42, 2.6.1.6, 2.6.1.67
   2-Oxoglutarate + L-Leucine <-> 4-Methyl-2-oxopentanoate + L-Glutamate  (default)
   Genes: I6I11_04855

3. Valine transaminase, EC 2.6.1.42, 2.6.1.6
   2-Oxoglutarate + L-Valine <-> 3-Methyl-2-oxobutanoate + L-Glutamate  (default)
   Genes: I6I11_04855

Subsystem: Glucosinolate biosynthesis